BRS3: innate immunity interactions
Curated in InnateDB. Organism: Homo sapiens.

- BRS3 interacts with MTF1 (physical association; BRS3 dna). unspecified method, PMID 17355223; electrophoretic mobility supershift assay, epithelial cell of lung, lung, PMID 17355223; chromatin immunoprecipitation assay, epithelial cell of lung, lung, PMID 17355223
- HSF1 interacts with BRS3 (physical association; BRS3 dna). unspecified method, PMID 17355223; electrophoretic mobility supershift assay, epithelial cell of lung, lung, PMID 17355223; chromatin immunoprecipitation assay, epithelial cell of lung, lung, PMID 17355223
- PPARA interacts with BRS3 (physical association; BRS3 dna). unspecified method, PMID 17355223; electrophoretic mobility supershift assay, epithelial cell of lung, lung, PMID 17355223; chromatin immunoprecipitation assay, epithelial cell of lung, lung, PMID 17355223
- TFAP2A interacts with BRS3 (physical association; BRS3 dna). unspecified method, PMID 17355223; electrophoretic mobility supershift assay, epithelial cell of lung, lung, PMID 17355223; chromatin immunoprecipitation assay, epithelial cell of lung, lung, PMID 17355223